Ortholog: transcription initiation factor TFIID subunit 1, fungi type
KEGG ortholog K23358
Symbol: TAF1
EC: 2.3.1.48

Pathways
* Basal transcription factors (map03022)

Functional classification
* KEGG Orthology (KO) > Brite Hierarchies > Protein families: genetic information processing > Transcription machinery
* KEGG Orthology (KO) > Brite Hierarchies > Protein families: genetic information processing > Chromosome and associated proteins
* Enzymes > 2. Transferases > 2.3  Acyltransferases > 2.3.1  Transferring groups other than aminoacyl groups > 2.3.1.48  histone acetyltransferase
* Transcription machinery > Eukaryotic type > RNA polymerase II system > Basal transcription factors > TFIID
* Chromosome and associated proteins > Eukaryotic type > Histone modification proteins > HATs (histone acetyltransferases)

Genes in model organisms
* Saccharomyces cerevisiae (budding yeast): TAF1
* Schizosaccharomyces pombe (fission yeast): taf1

Cross-references
* COG: COG5179
* GO: 0016251 0004402

References
* Sanders SL et al. Molecular characterization of Saccharomyces cerevisiae TFIID. Mol Cell Biol 22:6000-13 (2002) doi:10.1128/MCB.22.16.6000-6013.2002
